Kulyashov2020 - Genome-Scale Metabolic Model for Geobacillus icigianus (BioModels BIOMD0000001091): Biosynthesis of siderophore group nonribosomal peptides
Organism: Geobacillus icigianus
3 reactions and 4 genes.
The model assigns no subsystems; reactions are grouped by the KEGG pathway of their KEGG reaction, so a group may be only a fragment of its pathway.

- Chorismate <=> Isochorismate in the cytosol. chorismate hydroxymutase (EC 5.4.4.2, 5.4.99.6), encoded by EP10_02575 or (KFX35900.1 and EP10_02575) or (KFX35900.1 and EP10_02575).
- H2O + Isochorismate => 2,3-Dihydroxy-2,3-dihydrobenzoate + Pyruvate in the cytosol. Isochorismate pyruvate-hydrolase (EC 3.3.2.1), encoded by KFX32840.1.
- Isochorismate => Pyruvate + SALC in the cytosol. isochorismate pyruvate-lyase (salicylate-forming) (EC 4.2.99.21), encoded by EP10_06805.

Genes: KFX32840.1, EP10_06805, EP10_02575, KFX35900.1